ITGA8
Organism: Homo sapiens
Protein name: Integrin alpha-8

Ligands in cell-cell communication lists:
FN1 (Fibronectin): listed by CellTalkDB, ConnectomeDB2025, EMBRACE (via LIANA), HPMR (via LIANA), LRdb, NicheNet v1, NicheNet v2, OmniPath ligrecextra, Ramilowski 2015, Raredon 2019, connectomeDB2020, iTALK; secreted ligand; literature supported; stimulation; Fibronectin; PMID 7626807, 7559467
NPNT (Nephronectin): listed by CellTalkDB, Cellinker (via LIANA), ConnectomeDB2025, EMBRACE (via LIANA), LRdb, NicheNet v1, NicheNet v2, OmniPath ligrecextra, Ramilowski 2015, Raredon 2019, connectomeDB2020, iTALK; secreted ligand; inferred from the human pair; literature supported; stimulation; Matrix (assorted); PMID 11470831
VTN (Vitronectin): listed by CellTalkDB, ConnectomeDB2025, EMBRACE (via LIANA), LRdb, NicheNet v1, NicheNet v2, OmniPath ligrecextra, Ramilowski 2015, connectomeDB2020, iTALK; secreted ligand; literature supported; stimulation; PMID 7559467
TNC (Tenascin): listed by CellTalkDB, ConnectomeDB2025, EMBRACE (via LIANA), LRdb, NicheNet v1, NicheNet v2, OmniPath ligrecextra, Ramilowski 2015, iTALK; putative; stimulation; PMID 26055518, 7559467
SPP1 (Osteopontin): listed by ConnectomeDB2025, NicheNet v1, NicheNet v2; inferred from the human pair; predicted; PMID 35414038
TGFB1 (Transforming growth factor beta-1 proprotein): listed by ConnectomeDB2025, NicheNet v1; predicted; PMID 12415008
ITGB1 (Integrin beta-1): listed by NicheNet v1; predicted
MFGE8 (Lactadherin): listed by ConnectomeDB2025; inferred from the human pair; PMID 27092791
TGFB3 (Transforming growth factor beta-3 proprotein): listed by ConnectomeDB2025; PMID 12415008
TNN (Tenascin-N): listed by NicheNet v2
TNR (Tenascin-R): listed by NicheNet v2
TNXB (Tenascin-X): listed by NicheNet v2